phytol degradation

Organism: Homo sapiens
Source: HumanCyc 17.1

Identifier: PWY66-389
Pathway class: Alcohol Degradation
Evidence: experimental
References: PMID 15866875, 21683154

Summary:
General Background Phytol is a metabolite of chlorophyll. The phytol side chain of chlorophyll is esterified to the porphyrin ring via an ester bond (for example see chlorophyll a). Although humans cannot cleave phytol from the porphyrin ring of chlorophyll, phytol can be cleaved by other organisms, such as rumen bacteria in ruminants, and converted to phytanate (a 3-methyl-branched fatty acid). Phytanate derived from the diet can be metabolized by humans as shown in pathway fatty acid α-oxidation II. However, it has been shown that humans can also metabolize dietary phytol to phytanoyl-CoA as shown in this pathway. Phytanoyl-CoA is also further metabolized as shown in pathway fatty acid α-oxidation II (reviewed in [PMID 16799769] and [PMID 21683154]). About This Pathway Phytol was originally thought to be metabolized to phytanate [PMID 15110319] although subsequent work showed that it is actually metabolized to its coenzyme A derivative, phytanoyl-CoA [PMID 15866875]. The first step involves oxidation of phytol to the aldehyde phytenal by an as yet unidentified alcohol dehydrogenase. The aldehyde is then oxidized to the acid phytenate by an aldehyde dehydrogenase that was identified as the product of human gene HS01061 [PMID 15110319, 15866875]. An as yet unidentified acyl-CoA synthetse(s) convert phytenate to its coenzyme A derivative phytenoyl-CoA. This activity(ies) was detected in both the microsomal and peroxisomal fractions in rat liver [PMID 15866875]. The phytenoyl-CoA is then reduced to phytanoyl-CoA by the peroxisomal enzyme product of human gene HS03889. Details of the presumed entry of phytenoyl-CoA into the peroxisome remain to be determined, as does the role of mitochondrial phytenoyl-CoA reductase activity [PMID 16546181]. Reviewed in [PMID 16799769] and [PMID 21683154].

Reactions in order:
1. phytol + NAD+ => H+ + NADH + phytenal (EC 1.1.1.1)
   no enzyme is linked to this step in the database
2. H2O + NAD+ + phytenal => 2 H+ + phytenate + NADH (EC 1.2.1.3)
   enzyme: phytenal dehydrogenase, encoded by ALDH3A2; located in peroxisomal membrane; evidence: experimental, PMID 15110319. Note: Mutations in gene HS01061 encoding fatty aldehyde dehydrogenase are responsible for Sjogren-Larsson syndrome, a rare autosomal recessive neurocutaneous disorder characterized by mental retardation, spasticity and ichthyosis [PMID 10577908, 8528251, 7485163, 7894487]. This fatty aldehyde dehydrogenase was suggested to be involved in the α-oxidation of 3-methyl-branched fatty acids [PMID 9662422]. Later work identified this enzyme as being involved the breakdown of phytol. Fibroblasts derived from Sjogren Larsson syndrome patients were found to be defcient in the conversion of phytol to phytenate, suggesting the involvement of this enzyme in the conversion of phytol to phytenate via phytenal [PMID 15110319]. The gene encoding this enzyme is expressed in a variety of tissues, although the expression level in liver and skeletal muscle was higher than in other tissues [PMID 9070922]. Human cell lines expressing splice variants of the mouse enzyme were studied imunochemically. Variant FALDH-V was detected only in peroxisomal membranes. The remaining variants, including the predominant form FALDH-N, were detected in the endoplasmic reticulum. Metabolomics analysis showed that the FALDH-V variant is the key enzyme in the degradation of phytol and phytanate. However both variants were suggested to protect peroxisomes against oxidative stress [PMID 17510064]. See pathways phytol degradation, fatty acid α-oxidation II and fatty acid α-oxidation III.
3. coenzyme A + phytenate + ATP => diphosphate + AMP + phytenoyl-CoA (EC 6.2.1.3)
   no enzyme is linked to this step in the database
4. H+ + NADPH + phytenoyl-CoA => NADP+ + phytanoyl-CoA (EC 1.3.1.38)
   enzyme: phytenoyl-CoA reductase, encoded by PECR; located in peroxisome; evidence: experimental, PMID 16546181. Note: Recombinant human enzyme was shown to have high NADPH-dependent reductase activity towards phytenoyl-CoA and was stereospecific for the trans isomer. It also utilized straight chain acyl-CoAs of 4-16 carbon atoms in length and was most active with C8:1-CoA. However it had very little activity towards intermediates of peroxisomal β-oxidation such as C24:1-CoA and pristenoyl-CoA [PMID 16546181]. In another study, substrates for the recombinant guinea pig liver peroxisomal enzyme included trans-2-enoyl-CoAs of varying chain lengths from 6:1 to 16:1, with maximum activity using 10:1 trans-2-enoyl-CoA. The recombinant guinea pig enzyme was also specific for NADPH. NADH could not serve as cofactor [PMID 10811639]. The recombinant guinea pig enzyme also lacked 2,4-dienoyl-CoA reductase activity (EC 1.3.1.34). The enzymatic activity was stimulated by bovine serum albumin and inhibited by N-ethylmaleimide, and greater than 50 μM (2E)-dec-2-enoyl-CoA. The Km for (2E)-dec-2-enoyl-CoA was 11 μM for native and 18 μM for recombinant enzyme. The reaction product was identified by TLC as decanoyl-CoA. The recombinant human enzyme was reported to have similar properties [PMID 10811639]. This NADPH-specific trans-2-enoyl-CoA reductase has been shown to be involved in the peroxisomal degradation of phytol, a branched chain alcohol derived from the side chain of chlorophyll [PMID 15866875, 16546181] (see pathway phytol degradation). It has also been proposed to participate in a peroxisomal fatty acid chain elongation system [PMID 10811639], although this is controversial [PMID 16546181]. Extending earlier studies by [PMID 15866875] using rat liver homogenates and cultured rat hepatocytes, recombinant human enzyme was expressed in Escherichia coli as an MBP-fusion protein, purified and enzymatically characterized [PMID 16546181]. The native enzyme from guinea pig liver peroxisomes was partially purified and characterized by SDS-PAGE as a 40 kDa protein. The guinea pig, human, and mouse genes were then cloned and their products were shown to be 71-75% identical and 90-93% similar in amino acid sequence. They also contained the AKL type I peroxisomal targeting signal at their carboxy termini. Recombinant His-tagged guinea pig and human enzymes were expressed in E. coli and shown to have very high NADPH-specific 2-enoyl-CoA reductase activity that was similar to the native guinea pig liver peroxisomal enzyme [PMID 10811639]. The guinea pig enzyme was localized to peroxisomes in subcellular fractionation studies [PMID 10811639]. Similar studies using rat liver homogenates localized the enzyme to both peroxisomes and mitochondria [PMID 15866875], although later work suggested a peroxisomal location [PMID 16546181]. For the mouse enzyme, Northern blot analysis showed the presence of a single transcript of 1.3 kilobases in most mouse tissues, with high levels of expression in liver and kidney [PMID 10811639]. The human enzyme was also identified using M13 phage protein VI phage display technology [PMID 11669066].

Genes (2): ALDH3A2, PECR
